Target: RGPD6
Organism: Homo sapiens
Identifier: Q99666
Protein name: RANBP2-like and GRIP domain-containing protein 5/6

Regulation collected from pathway and interaction resources:
- Signalling regulators without a cited paper, each acts on RGPD6: CDK1 [PhosphoSite, iPTMnet]
- AR (Androgen receptor) regulates transcription of RGPD6 [HTRIdb; PMID 20610535]
- FOXP3 (Forkhead box protein P3) regulates transcription of RGPD6 [HTRIdb; PMID 20554955]
- Phosphorylation at Ser1275 by CDK1 [PhosphoSite]
- Binding partners, no direction known: RAN [HINT, HPRD, IntAct; PMID 11774384, 33961781, 21988832]

Intercellular roles and location: intracellular